Category: Nectin
Organism: Homo sapiens
Source: ICELLNET complex, subfamily

Members (8):
CD226, CD96, NECTIN1, NECTIN2, NECTIN3, PVR, PVRIG, TIGIT